Starch and sucrose metabolism in Streptococcus pneumoniae R6
Subsystem of Dias2019 - GSM model of S. pneumoniae R6 (BioModels BIOMD0000001090), a genome-scale metabolic model of Streptococcus pneumoniae R6. It holds 10 reactions and 8 genes.

reaction | equation | compartment | EC | gene rule | PMID
Sucrose6-phosphate+H2O=>beta-D-Fructose+alpha-D-Glucose6-phosphate | H2O + Sucrose 6-phosphate → beta-D-Fructose + alpha-D-Glucose 6-phosphate | cytoplasmic | 3.2.1.26 | scrB or sacA | -
D-Glucose1-phosphate<=>D-Glucose6-phosphate | D-Glucose 1-phosphate ⇌ alpha-D-Glucose 6-phosphate | cytoplasmic | 5.4.2.2 | pgm | -
D-Glucose1-phosphate<=>alpha-D-Glucose6-phosphate | D-Glucose 1-phosphate ⇌ alpha-D-Glucose 6-phosphate | cytoplasmic | 5.4.2.2 | pgm | -
alpha-D-Glucose6-phosphate<=>beta-D-Fructose6-phosphate | alpha-D-Glucose 6-phosphate ⇌ beta-D-Fructose 6-phosphate | cytoplasmic | 5.3.1.9 | pgi | -
alpha-D-Glucose6-phosphate=>beta-D-Fructose6-phosphate | alpha-D-Glucose 6-phosphate → beta-D-Fructose 6-phosphate | cytoplasmic | 5.3.1.9 | pgi | -
ATP+beta-D-Fructose=>ADP+beta-D-Fructose6-phosphate | beta-D-Fructose + ATP → beta-D-Fructose 6-phosphate + ADP | cytoplasmic | 2.7.1.1, 2.7.1.4 | scrK | -
Sucrose+Orthophosphate=>beta-D-Fructose+D-Glucose1-phosphate | Orthophosphate + Sucrose → beta-D-Fructose + D-Glucose 1-phosphate | cytoplasmic | 2.4.1.7 | gtfA | -
UTP+D-Glucose1-phosphate=>Diphosphate+UDP-glucose | D-Glucose 1-phosphate + UTP → UDP-glucose + Diphosphate | cytoplasmic | 2.7.7.9 | galU | -
Sucrose+H2O=>beta-D-Fructose+alpha-D-Glucose | H2O + Sucrose → beta-D-Fructose + alpha-D-Glucose | cytoplasmic | 3.2.1.20, 3.2.1.26, 3.2.1.48 | sacA or scrB | -
ATP+alpha-D-Glucose=>ADP+alpha-D-Glucose6-phosphate | alpha-D-Glucose + ATP → alpha-D-Glucose 6-phosphate + ADP | cytoplasmic | 2.7.1.1, 2.7.1.2 | glcK | -